# (Gal)4 (Glc)1 (GlcNAc)3 (LFuc)2 (Cer)1
KEGG glycan G00079

## Properties
- Mass: 1712.6 (Cer)
- Composition: (Gal)4 (Glc)1 (GlcNAc)3 (LFuc)2 (Cer)1
- Class: Glycolipid; Sphingolipid

## Reactions
- GDP-L-fucose + Monofucosyllactoisooctaosylceramide <=> GDP + G00079 (R06086, EC 2.4.1.69)
- GDP-L-fucose + Monofucosyllactoisooctaosylceramide <=> GDP + G00079 (R06090, EC 2.4.1.69)

## Pathways
- Glycosphingolipid biosynthesis - lacto and neolacto series (map00601)

## Cross-references
- CCSD:  1730 1731 2867 8605 9306 11627 12387 13263 19315 25853
- GlycomeDB: 1839
- JCGGDB: JCGG-STR009028
- LipidBank: GSG1393
